Candidate Homo sapiens genes, from OCR of the figure and alias matching: ACE2, NKRF, CCL5, EGFR, CD4
Candidate Mus musculus genes, from OCR of the figure and alias matching: Ace2, Nkrf, Ccl5, Egfr, Cd4

Caption: Some mechanisms of cytokine storm in COVID-19. (1) NSP9 and NSP 10 of SARS-CoV-2 target NKRF to promote IL-6 production. By engagement of receptor with IL-6, IFN-γ and GM-CSF are secreted by activated T cells; MCP-1, MIP-1, MIP-1, IP-1O, and CCL-5 are secreted by activated monocytes; and neutrophils release pro-inflammatory cytokines such as TNF-α and IL-1. (2) In response to SARS-CoV-2 in epithelial cells, secreted GM-CSF activates CD14+ CD16+ monocytes to produce pro-inflammatory cytokines such as IL-6 and TNF-α. (3) Attachment of SARS-CoV-2 to ACE-2, leads to a reduction in ACE-2 expression and accumulation of AngII in the host cells. The AngII and its receptor (AT1R) complex activate NF-κB, leading to the production of TNF-α and EGFR. (4) In COVID-19, increased levels of IL-1β and IL-18 indicate inflammasome activation and pyroptosis of host infected cells, triggering inflammation by recruiting immune cells and pro-inflammatory cytokine production. (5) Dendritic cells that are triggered by PRRs release TNF-α and IL-1, causing acute inflammatory responses. TNF/TNFR interactions between effector CD4+ T cells and myeloid cells have been suggested to promote IL-1β production. (6) Uncontrolled immune responses and hyperinflammation cause excessive production of pro-inflammatory cytokines, known as cytokine storms which are related to multi-organ failure and even death in COVID-19. NSP, Non-Structural Protein; NKRF, NF-κB repressor; ACE-2, Angiotensin Converting Enzyme-2; AngII, Angiotensin II; AT1R, Angiotensin II Receptor type 1; PRR, Pattern Recognition Receptors Created in Biorender.com.
Paper: COVID-19 and the potential of Janus family kinase (JAK) pathway inhibition: A novel treatment strategy. Mansoor Khaledi, et al. Front Med (Lausanne). 2022;9:961027. PMC9469902, F1
Pathway figure: COVID-19 and the potential of Janus family kinase (JAK) pathway inhibition: A novel treatment strategy
